H3Y1
Type: protein
Organism: Homo sapiens
Identifier: P0DPK2
Protein name: Histone H3.Y

Curated causal relations that act on it:
1. SLBP (Histone RNA hairpin-binding protein) increases the expression of H3Y1 by translation regulation.
  Evidence (PMID 19155325; Homo sapiens, U2-OS cell): Synthesis of mature histone mRNA requires only a single processing reaction: an endonucleolytic cleavage between a conserved stem-loop and a purine-rich downstream element to form the 3' end. The stem-loop binding protein (SLBP) is required for processing, and following processing, histone mRNA is transported to the cytoplasm, where SLBP participates in translation of the histone mRNA We used radiolabeled probes generated by PCR targeting the open reading frame (ORF) to detect histones H2A, H2B, H3, H4, and H1 and used 7SK snRNA as a loading control (Fig. 2A). The abundance of histone H2A, H2B, H3, and H4 mRNAs is reduced to 37% to 70% of control levels in the SLBP knockdown cells when compared to the C2 control.
2. KAT2A (Histone acetyltransferase KAT2A) down-regulates the activity of H3Y1 by acetylation at Lys10 (RTKQTARkATAWQAP); acting in SAGA complex.
  Evidence (PMID 34811519; Homo sapiens; Acetlyation of H3 causes transcriptional activation, thus has an inhibitory role on H3): The HAT module within the SAGA and ADA complexes acetylates histone H3, mainly on residues K9 and K14.
3. KAT2B (Histone acetyltransferase KAT2B) down-regulates the activity of H3Y1 by acetylation at Lys10 (RTKQTARkATAWQAP); acting in SAGA complex.
  Evidence (PMID 34811519; Homo sapiens; Acetlyation of H3 causes transcriptional activation, thus has an inhibitory role on H3): The HAT module within the SAGA and ADA complexes acetylates histone H3, mainly on residues K9 and K14.
4. SAGA complex (complex: ATXN7, SUPT3H, TADA3, TAF5L, SUPT7L, TAF10, ATXN7L3, TAF1A, TAF12, TAF9, TAF2, TAF8, TADA2B, SUPT20H, KAT2A, KAT2B, TADA1, SGF29, ENY2, USP22, TRRAP, TAF6L) down-regulates the activity of H3Y1 by acetylation at Lys10 (RTKQTARkATAWQAP).
  Evidence (PMID 34811519; Homo sapiens; Acetlyation of H3 causes transcriptional activation, thus has an inhibitory role on H3): The HAT module within the SAGA and ADA complexes acetylates histone H3, mainly on residues K9 and K14.
5. Sin3B_complex (complex: SIN3B, HDAC1, PHF12, MORF4L1) down-regulates the activity of H3Y1 by binding.
  Evidence (PMID 21041487; Homo sapiens): We report here the identification of a mammalian complex containing the corepressor Sin3B, the histone deacetylase HDAC1, Mrg15, and the PHD finger-containing Pf1 and show that this complex plays important roles in regulation of transcription. Sin3B, Pf1, Mrg15, and HDAC1 associate within a stable complex that binds H3K4me3/H3K36me3-enriched nucleosomes. We identify mammalian Pf1, a PHD finger protein, as a homologue of Rco1, and show that all four components, Sin3B, HDAC1, Mrg15, and Pf1, can form a stable complex, which is recruited downstream of the transcriptional start site through complex interactions with histones. these results indicate that the Pf1/Sin3B-containing complex is recruited at discrete sites within actively transcribed loci, likely through its interaction with H3K4me3/H3K36me3-enriched chromatin.